SynGO synapse annotation of Rap2a
GO-CAM causal activity model. Organism: Rattus norvegicus.
Rationale: Figure S1: Subcellular fractionation data from rat brain indicates that RAP2A is present in the PSD fraction. 11/01/2021 Dnyanada: RAP2A distribution is not limited to the PSD fraction but is also present in the synaptosomal (P2B), ER membrane/microsome (P2C), crude synaptic vesicle fraction (CSV) and crude synaptic membrane fraction (CSM). Based on this homogenous pattern of distribution in rat brain subcellular fractions, the generic term "synapse" was chosen.. Experimental description: Subcellular fractionation of rat brains was performed based on published protocols (Huttner et al., 1983; Mizoguchi et al., 1989). Briefly, 10 male Sprague- Dawley rats (200-250 g) were anaesthetized, decapitated, and cortices were isolated in 0.32 M sucrose.

Annotated activities:
1. activity of Rap2a [cell fractionation, immunodetection assay, qualitative western immunoblotting: PMID 20159449]
   occurs in: synapse (part of forebrain) [PMID 20159449]

Gene products: Rap2a